# Slit1
Organism: Mus musculus
Protein name: Slit homolog 1 protein

Receptors in cell-cell communication lists:
- Gpc1 (Glypican-1): listed by Baccin 2020, Cain 2020, CellTalkDB, ConnectomeDB2025, LIANA mouse consensus, NicheNet v1, OmniPath ligrecextra, Skelly 2018; inferred from the human pair; stimulation; secreted ligand; curators' verdict: not expressed; PMID 10364234, 16713569
- Robo1 (Roundabout homolog 1): listed by Baccin 2020, Cain 2020, CellChatDB v2, CellTalkDB, ConnectomeDB2025, LIANA mouse consensus, NicheNet v1, Skelly 2018; SLIT signalling; secreted signaling; secreted ligand; curators' verdict: not expressed; PMID 10102268, 15768400, 10433822, 17392456, 24560577
- Sdc1 (Syndecan-1): listed by Baccin 2020, Cain 2020, LIANA mouse consensus, NicheNet v1, OmniPath ligrecextra, Skelly 2018; stimulation; secreted ligand; curators' verdict: not expressed; PMID 10433822, 14761655
- Robo2 (Roundabout homolog 2): listed by CellTalkDB, ConnectomeDB2025, LIANA mouse consensus; inferred from the human pair; PMID 15768400, 18562598, 30547091, 22981605
- Flrt3 (Leucine-rich repeat transmembrane protein FLRT3): listed by CellTalkDB, LIANA mouse consensus; PMID 24560577
- Plxna1 (Plexin-A1): listed by CellTalkDB, ConnectomeDB2025; inferred from the human pair; PMID 25485759
- Dcc (Netrin receptor DCC): listed by NicheNet v1; predicted
- G5E843: listed by OmniPath ligrecextra; stimulation; PMID 16713569, 10433822, 21600986, 14761655, 10102268
- Mtnr1a (Melatonin receptor type 1A): listed by NicheNet v1; predicted